Deglycosylated EpCAM regulates proliferation by enhancing autophagy of breast cancer cells via PI3K/Akt/mTOR pathway
Deglycosylated EpCAM regulates proliferation by enhancing autophagy of breast cancer cells via PI3K/Akt/mTOR pathway. Liu Yang, et al. Aging (Albany NY). 2022 Jan 15;14(1):316-329. PMC8791205, F8

Schematic diagram of the proposed mechanism underlying deglycosylated EpCAM-induced autophagy participated in the proliferation an apoptosis viaI3K/Akt/mTOR signaling in breast cancer cells.
